Possible Homo sapiens genes, matched automatically to the figure's text: NACA2, FOSB, BDNF, MECP2, ME3, EGR1, FOS

Caption: Overview of neurological responses in substance use disorders (SUD). Dopaminergic pathways involved in SUD originate at the ventral tegmental area (VTA) and transmit to the cortex, nucleus accumbens (NAc), and striatum, as indicated by the respective colors. A hypothetical synapse is shown from a VTA neuron to a NAc neuron, with molecular details in the right panel. Substances can directly act on the cell membrane via cell surface receptors, such as the nicotinic acetylcholine receptor (nAChr), the opioid receptor, the cannabinoid receptor, and the GABA receptor. Some of these receptors are also ion channels that stimulate influx of sodium or calcium ions. These stimuli converge on the transmission of dopamine neurotransmitter at the synapse, which activates the dopamine receptor on the receiving cell, followed by ERK pathway activation, which leads to CREB phosphorylation and nuclear translocation. In concert with CBP, downstream genes are activated, including BDNF, EGR1, FOS, FOSB, and miR-212/132, which binds and represses translation of MECP2 mRNA. MECP2 generally leads to histone methylation and target gene repression, which can be disrupted in response to substance use. Created in BioRender
Paper: Transcription factors implicated in substance use disorder, from immediate early genes to altered gene expression. Emily Orr, et al. Brain Res. 2026 Jan 01;1870(NA). PMC12757972, F1
Pathway figure: Neurological responses in substance use disorders (SUD)
